MNXR107840: salicylaldehyde:NAD+ oxidoreductase

Reaction: NADH + 2 H(+) + salicylate = salicylaldehyde + NAD(+) + H2O
Mass and charge balanced.
EC numbers: 1.2.1.-; 1.2.1.3 (aldehyde dehydrogenase (NAD(+))); 1.2.1.65 (salicylaldehyde dehydrogenase)

The same reaction in each source database:
- KEGG R02941 (salicylaldehyde:NAD+ oxidoreductase): Salicylaldehyde + NAD+ + H2O <=> Salicylate + NADH + H+
- MetaCyc 1.2.1.65-RXN: salicylaldehyde + NAD+ + H2O => salicylate + NADH + 2 H+
- Rhea 18537: salicylaldehyde + NAD(+) + H2O = salicylate + NADH + 2 H(+)
- SABIO-RK 6946: NAD+ + H2O + Salicylaldehyde = NADH + H+ + Salicylate
- ModelSEED rxn02107 (salicylaldehyde:NAD+ oxidoreductase; R02941; R_salicylaldehyde_NAD_oxidoreductase; salicylaldehyde dehydrogenase): H2O + NAD + Salicylaldehyde = NADH + 2 H+ + SALC
- ModelSEED rxn31435 (R_salicylaldehyde_NAD__oxidoreductase; R_R02941_p; R_salicylaldehyde_NAD_oxidoreductase; salicylaldehyde dehydrogenase; salicylaldehyde:NAD+ oxidoreductase): H2O + NAD + Salicylaldehyde = NADH + 2 H+ + SALC
- ModelSEED rxn32766 (salicylaldehyde:NAD+ oxidoreductase; R_salicylaldehyde_NAD_oxidoreductase; rxn739_x; salicylaldehyde dehydrogenase): H2O + NAD + Salicylaldehyde = NADH + 2 H+ + SALC
- ModelSEED rxn32767 (salicylaldehyde:NAD+ oxidoreductase; R_salicylaldehyde_NAD_oxidoreductase; rxn739_v; salicylaldehyde dehydrogenase): H2O + NAD + Salicylaldehyde = NADH + 2 H+ + SALC
